Target: MRPL9
Organism: Homo sapiens
Identifier: Q9BYD2
Protein name: Large ribosomal subunit protein bL9m

Regulation collected from pathway and interaction resources:
- Binding partners, no direction known: CA12 [HPRD, SPIKE; PMID 16169070]

Intercellular roles and location: intracellular